# Dimethylaniline monooxygenase [N-oxide-forming] 3 (gene FMO3, UniProt P31513, HMDBP00171, locus 1q24.3); also called Dimethylaniline oxidase 3, FMO 3, FMO II, FMO form 2, Hepatic flavin-containing monooxygenase 3, Trimethylamine monooxygenase

Organism: Homo sapiens
EC: 1.14.13.148, 1.14.13.32, 1.14.13.8
Location: Endoplasmic reticulum membrane; Microsome membrane
General function: Involved in flavin-containing monooxygenase activity
Specific function: Involved in the oxidative metabolism of a variety of xenobiotics such as drugs and pesticides. It N-oxygenates primary aliphatic alkylamines as well as secondary and tertiary amines. Plays an important role in the metabolism of trimethylamine (TMA), via the production of TMA N-oxide (TMAO). Is also able to perform S-oxidation when acting on sulfide compounds.
Domains: FMO-like (PF00743)

## Reactions
reaction R05623 (experimental data)
reaction R08266 (experimental data)

## Pathways
Drug metabolism - cytochrome P450 (map00982); Nicotine Action Pathway (SMP00431); Nicotine Metabolism Pathway (SMP00628); Tamoxifen Action Pathway (SMP00471); Tamoxifen Metabolism Pathway (SMP00606)

## Associated metabolites
FAD; NADP; NADPH; N,N-Dimethylaniline; Trimethylamine; Sulfide; Dimethylaniline-N-oxide; Oxygen; Water; Cimetidine (PMID 11465082, 7720103, 19283698); Voriconazole (PMID 19515014); N-Desmethyltamoxifen (PMID 19515014); Almotriptan (PMID 12642466); Dasatinib (PMID 18556438); Trimethylamine N-oxide; Hydrogen Ion; Tamoxifen; Tamoxifen N-oxide; S-Oxide

## Gene Ontology
Biological process: xenobiotic metabolic process; drug metabolic process; small molecule metabolic process
Cellular component: intrinsic to endoplasmic reticulum membrane; endoplasmic reticulum membrane; integral to membrane
Component: membrane part; intrinsic to membrane; intrinsic to organelle membrane; intrinsic to endoplasmic reticulum membrane; cell part
Function: nucleotide binding; fad or fadh2 binding; nadp or nadph binding; monooxygenase activity; oxidoreductase activity, acting on paired donors, with incorporation or reduction of molecular oxygen, nadh or nadph as one donor, and incorporation of one atom of oxygen; flavin-containing monooxygenase activity; adenyl nucleotide binding; purine nucleoside binding; nucleoside binding; catalytic activity; binding; oxidoreductase activity
Molecular function: amino acid binding; N,N-dimethylaniline monooxygenase activity; flavin adenine dinucleotide binding; NADP binding; trimethylamine monooxygenase activity
Process: metabolic process; oxidation reduction

## References
PMID 14702039, PMID 15489334, PMID 16710414, PMID 12527699, PMID 1542660, PMID 8654418, PMID 9417913, PMID 9536088, PMID 10338091, PMID 10479479, PMID 11191884, PMID 15618753, PMID 12893987, PMID 17531949, PMID 17050781